MNXR109637: R05501

Reaction: trichloroethene (MNXM1198) = (Z)-1,2-dichloroethene (MNXM3235) + chloride (MNXM735978)
Not balanced or not checked.
Compounds:
- trichloroethene (MNXM1198; chebi:16602), C2HCl3, charge 0, SMILES ClC=C(Cl)Cl
- (Z)-1,2-dichloroethene (MNXM3235; chebi:28805), C2H2Cl2, charge 0, SMILES Cl/C=C\Cl
- chloride (MNXM735978; chebi:17996), Cl, charge -1, SMILES [Cl-]
EC numbers: 1.21.99.5 (tetrachloroethene reductive dehalogenase); 1.97.1.8 (Transferred entry: 1.21.99.5)

The same reaction in each source database:
- KEGG R05501: Trichloroethene + 2 H+ <=> cis-1,2-Dichloroethene + Hydrochloric acid
- ModelSEED rxn03792 (R05501): H+ + TCE = Cl- + cis-1,2-Dichloroethene
